CellML model, repository ModelEngineering/ExplorerSB: larsen_olsen_kummer_2003a

Publication: PMID 14871603

Component G_a
  values: G_a = 0.01 micromolar
  d(G_a)/dtime = k1 + k2 * G_a - k3 * G_a * PLC / (G_a + K4) - k5 * Ca_cyt * G_a / (G_a + K6)
Component PLC
  values: PLC = 0.01 micromolar
  d(PLC)/dtime = k7 * G_a - k8 * PLC / (PLC + K9)
Component Ca_ER
  values: Ca_ER = 10 micromolar
  d(Ca_ER)/dtime = (-(Ca_ER - Ca_cyt)) * k10 * Ca_cyt * PLC^4 / (PLC^4 + K11^4) + k16 * Ca_cyt / (Ca_cyt + K17)
Component Ca_mit
  values: Ca_mit = 0.001 micromolar
  d(Ca_mit)/dtime = k18 * Ca_cyt^8 / (K19^8 + Ca_cyt^8) - (Ca_mit - Ca_cyt) * k20 * Ca_cyt / (Ca_cyt + K21)
Component Ca_cyt
  values: Ca_cyt = 0.01 micromolar
  d(Ca_cyt)/dtime = (Ca_ER - Ca_cyt) * k10 * Ca_cyt * PLC^4 / (PLC^4 + K11^4) + k12 * PLC + k13 * G_a - k14 * Ca_cyt / (K15 + Ca_cyt) - k16 * Ca_cyt / (K17 + Ca_cyt) - k18 * Ca_cyt^8 / (K19^8 + Ca_cyt^8) + (Ca_mit - Ca_cyt) * k20 * Ca_cyt / (Ca_cyt + K21)
Component model_parameters
  values: k1 = 0.01, k2 = 1.42, k3 = 0.64, K4 = 0.19, k5 = 4.88, K6 = 1.18, k7 = 2.08, k8 = 32.24, K9 = 29.09, k10 = 0.7, K11 = 3, k12 = 2.8, k13 = 13.4, k14 = 153, K15 = 0.16, k16 = 7, K17 = 0.05, k18 = 79, K19 = 3.5, k20 = 0.81, K21 = 4.5